RIPK1 (Homo sapiens): relations recorded in HumanCyc
These relations were computed from reaction records, so a cited paper may support only one of the underlying steps.

RIPK1 catalyses a step that follows the step catalysed by OGA [PMID 11788610].